gja5a (ZFIN:ZDB-GENE-040407-3)
GO-CAM causal activity model. Organism: Danio rerio.

Annotated activities:
- gja5a has gap junction channel activity [PMID 14704230]
Other statements:
- gja5a (located in gap junction) [PMID 22713807]